MNXR104147: Beta-galactoside alpha-2,3-sialyltransferase (T antigen)

Reaction: CMP (MNXM1103302) + ST antigen (MNXM12937) = CMP-N-acetyl-beta-neuraminate (MNXM1103953) + T antigen (core 1) (MNXM1104113)
Not balanced or not checked.
Compounds:
- CMP (MNXM1103302; chebi:60377), C9H12N3O8P, charge -2, SMILES NC1=NC(=O)N([C@@H]2O[C@H](COP(=O)([O-])[O-])[C@@H](O)[C@H]2O)C=C1
- ST antigen (MNXM12937; biggM:sT_antigen), C25H40N2O18*, charge -1, SMILES [*][C@H]1O[C@H](CO)[C@H](O)[C@H](O[C@@H]2O[C@H](CO)[C@H](O)[C@H](O[C@]3(C(=O)[O-])C[C@H](O)[C@@H](NC(C)=O)C([C@H](O)[C@H](O)CO)O3)[C@H]2O)[C@H]1NC(C)=O
- CMP-N-acetyl-beta-neuraminate (MNXM1103953; chebi:57812), C20H29N4O16P, charge -2, SMILES CC(=O)N[C@H]1[C@H]([C@H](O)[C@H](O)CO)O[C@](OP(=O)([O-])OC[C@H]2O[C@@H](N3C=CC(N)=NC3=O)[C@H](O)[C@@H]2O)(C(=O)[O-])C[C@@H]1O
- T antigen (core 1) (MNXM1104113; biggM:T_antigen), C14H24NO10*, charge 0, SMILES [*]C1O[C@H](CO)[C@H](O)[C@H](O[C@@H]2O[C@H](CO)[C@H](O)[C@H](O)[C@H]2O)[C@H]1NC(C)=O

The same reaction in each source database:
- BiGG S23Tg (Beta-galactoside alpha-2,3-sialyltransferase (T antigen)): H+ + CMP C9H12N3O8P + ST antigen g = T antigen (core 1) + CMP-N-acetylneuraminate
